Pdp3p binds RNAPII, stimulates transcription elongation
GO-CAM causal activity model. Organism: Saccharomyces cerevisiae S288C.
Gene products: PDP3

Activities:
1. RNA polymerase II complex binding, enabled by PDP3 [direct assay: PMID 35273076]
   occurs in: nucleus [PMID 14562095, PMID 22932476]
   part of: positive regulation of transcription elongation by RNA polymerase II [PMID 35273076]